MNXR131365: Transport of 4-Hydroxy-Butyrate, Extracellular

Reaction: 4-hydroxybutanoate [side 1] = 4-hydroxybutanoate [side 2]
Mass and charge balanced. Transport between compartments.

The same reaction in each source database:
- BiGG 4OHBUTtce (Transport of 4-Hydroxy-Butyrate, Extracellular): 4-Hydroxy-Butyrate [extracellular] = 4-Hydroxy-Butyrate [cytosol]
- BiGG 4OHBUTtmc (Transport of 4-Hydroxy-Butyrate, Mitochondrial): 4-Hydroxy-Butyrate [cytosol] = 4-Hydroxy-Butyrate [mitochondrion]
- BiGG EX_4ohbut_e (Exchange of 4-Hydroxy-Butyrate): 4-Hydroxy-Butyrate [model boundary] = 4-Hydroxy-Butyrate [extracellular]
- SABIO-RK 12481: 4-Hydroxybutanoate [inside] <=> 4-Hydroxybutanoate [outside]
- VMH 4OHBUTtce: 4-Hydroxy-Butyrate [cytosol] => 4-Hydroxy-Butyrate [extracellular]
- VMH 4OHBUTtmc: 4-Hydroxy-Butyrate [mitochondrion] => 4-Hydroxy-Butyrate [cytosol]
